EC 1.2.5.2: aldehyde dehydrogenase (quinone) (BRENDA) (part 1 of 2)
Synonyms: ADH I, ADH IIB, ADH IIG, aldehyde dehydrogenase (acceptor), ALDH, BOH, dehydrogenase, aldehyde (acceptor), FOE, formaldehyde-oxidizing enzyme, glucose sorbosone dehydrogenase, NAD+-independent, PQQ-containing alcohol dehydrogenase, PQQ-AldDH, PQQ-AlDH, pyrroloquinoline quinone-dependent aldehyde dehydrogenase, quinohemoprotein dehydrogenase, Swit_4395, tetrahydrofurfuryl alcohol dehydrogenase
KEGG pathways: Pyruvate metabolism

Adachi, O.; Shinagawa, E.; Matsushita, K.; Ameyama, M. Preparation of cells and cytoplasmic membranes of acetic acid bacteria which exclusively contain quinoprotein aldehyde dehydrogenase (1988), Agric. Biol. Chem., 52, 2083-2084.
Organisms: Acetobacter aceti
Cofactors: pyrroloquinoline quinone
Localisation: membrane
Thermal stability: 60 °C (60% activity remains in membrane solution treated for 5 min, 50% after 10 min)

Ameyama, M.; Adachi, O. Aldehyde dehydrogenase from acetic acid bacteria, membrane-bound (1982), Methods Enzymol., 89, 491-497.
Organisms: Acetobacter aceti, Gluconobacter oxydans
Natural substrates and products: acetaldehyde + a quinone + H2O -> acetate + a quinol [Gluconobacter oxydans]; acetaldehyde + a quinone + H2O -> acetate + a quinol (potassium ferricyanide, phenazine methosulfate, nitro blue tetrazolium or dichlorophenol-indophenol as artificial electron acceptors) [Acetobacter aceti]
Substrates and products: benzaldehyde + a quinone + H2O -> benzoate + a quinol [Gluconobacter oxydans]; benzaldehyde + a quinone + H2O -> benzoate + a quinol (potassium ferricyanide, phenazine methosulfate, nitro blue tetrazolium or dichlorophenol-indophenol as artificial electron acceptors, 5% activity of acetaldehyde oxidation) [Acetobacter aceti]; butanal + a quinone + H2O -> butanoate + a quinone [Gluconobacter oxydans]; butanal + a quinone + H2O -> butanoate + a quinone (potassium ferricyanide, phenazine methosulfate, nitro blue tetrazolium or dichlorophenol-indophenol as artificial electron acceptors) [Acetobacter aceti]; hexanal + a quinone + H2O -> hexanoate + a quinol [Gluconobacter oxydans]; hexanal + a quinone + H2O -> hexanoate + a quinol (potassium ferricyanide, phenazine methosulfate, nitro blue tetrazolium or dichlorophenol-indophenol as artificial electron acceptors) [Acetobacter aceti]
Cofactors: pyrroloquinoline quinone [Acetobacter aceti, Gluconobacter oxydans]
KM: 2.9 mM for acetaldehyde [Acetobacter aceti]; 3.3 mM for acetaldehyde [Gluconobacter oxydans]
Specific activity: 430 µmol/min/mg [Gluconobacter oxydans]; 654 µmol/min/mg [Acetobacter aceti]
Molecular weight: 137000 Da (3 components, MW 78000 dehydrogenase protein, MW 45000 cytochrome component, MW 14000 component with unknown function, SDS-PAGE) [Acetobacter aceti]; 140000 Da (2 components, MW 86000 dehydrogenase protein, MW 55000 cytochrome c, SDS-PAGE) [Gluconobacter oxydans]
pH optimum: 4 [Gluconobacter oxydans]; 5 [Acetobacter aceti]
Storage: 4°C, 1% Triton X-100, 10 mM benzaldehyde, pH 4.0, several weeks, no loss of activity [Acetobacter aceti, Gluconobacter oxydans]
Purification: solubilization with Triton X-100, DEAE-cellulose, CM-cellulose [Gluconobacter oxydans]; solubilization with Triton X-100/cetylpyridinium chloride, PEG precipitation, DEAE-cellulose, hydroxyapatite [Acetobacter aceti]

Hommel, R.; Kleber, H.P. A pyridine nucleotide-independent aldehyde dehydrogenase involved in the alkane oxidation of Acetobacter rancens (1984), FEMS Microbiol. Lett., 22, 139-142.
Organisms: Acetobacter pasteurianus
Natural substrates and products: acetaldehyde + a quinone + H2O -> acetate + a quinol
Substrates and products: butanal + a quinone + H2O -> butanoate + a quinone; decanal + a quinone + H2O -> decanoate + a quinol (15% of acetaldehyde oxidation); dodecanal + a quinone + H2O -> dodecanoate + a quinol (15% of acetaldehyde oxidation); heptanal + a quinone + H2O -> heptanoate + a quinol (46% of acetaldehyde oxidation); hexanal + a quinone + H2O -> hexanoate + a quinol; octanal + a quinone + H2O -> octanoate + a quinol (48% of acetaldehyde oxidation); pentanal + a quinone + H2O -> pentanoate + a quinol (58% of acetaldehyde oxidation); propanal + a quinone + H2O -> propanoate + a quinol
Specific activity: 0.0018 µmol/min/mg (cell-free extracts, horse heart cytochrome c as electron acceptor, pH 5.5); 0.01 µmol/min/mg (cell-free extracts, horse heart cytochrome c as electron acceptor, pH 7.8); 0.066 µmol/min/mg (cell-free extracts, 2,6-dichlorophenol-indophenol as electron acceptor, pH 7.8); 0.096 µmol/min/mg (cell-free extracts, O2 as electron acceptor, pH 7.8); 0.318 µmol/min/mg (cell-free extracts, ferricyanide as electron acceptor, pH 5.3)
Localisation: membrane

Ameyama, M.; Osada, K.; Shinagawa, E.; Matsushita, K.; Adachi, O. Purification and characterization of aldehyde dehydrogenase of Acetobacter aceti (1981), Agric. Biol. Chem., 45, 1889-1890.
Organisms: Acetobacter aceti
Protein: IFO 3284
Substrates and products: acetaldehyde + acceptor + H2O -> acetic acid + reduced acceptor (potassium ferricyanide, 2,6-dichlorophenolindophenol, phenazine methosulfate, Wurster's blue and nitroblue tetrazolium are utilized as electron acceptors in aldehyde oxidation); butanal + acceptor + H2O -> butanoate + reduced acceptor (potassium ferricyanide, 2,6-dichlorophenolindophenol, phenazine methosulfate, Wurster's blue and nitroblue tetrazolium are utilized as electron acceptors in aldehyde oxidation); no oxidation of formaldehyde; propanal + acceptor + H2O -> propanoate + reduced acceptor (potassium ferricyanide, 2,6-dichlorophenolindophenol, phenazine methosulfate, Wurster's blue and nitroblue tetrazolium are utilized as electron acceptors in aldehyde oxidation)
Cofactors: cytochrome c (the enzyme shows the typical absorption spectrum of c-type cytochrome)
KM: 2.9 mM for acetaldehyde (pH 5.0, 25°C)
Localisation: membrane
Subunits: trimer (1 * 78000, + 1 * 45000 + 1 * 14000, SDS-PAGE)
Molecular weight: 14000 Da (1 * 78000, + 1 * 45000 + 1 * 14000, SDS-PAGE); 45000 Da (1 * 78000, + 1 * 45000 + 1 * 14000, SDS-PAGE); 78000 Da (1 * 78000, + 1 * 45000 + 1 * 14000, SDS-PAGE)
pH optimum: 5
Stability: instable enzyme, needs a substrate and a detergent as stabilizing agent

G๖risch, H.; Rupp, M. Quinoprotein ethanol dehydrogenase from Pseudomonas (1989), Antonie van Leeuwenhoek, 56, 35-45.
Organisms: Pseudomonas aeruginosa, Pseudomonas putida
Protein: ATCC 17933 [Pseudomonas aeruginosa]; ATCC 17421 [Pseudomonas putida]
Substrates and products: acetaldehyde + oxidized 2,6-dichlorophenolindophenol -> acetate + reduced 2,6-dichlorophenolindophenol [Pseudomonas aeruginosa, Pseudomonas putida]; formaldehyde + oxidized 2,6-dichlorophenolindophenol -> formate + reduced 2,6-dichlorophenolindophenol [Pseudomonas aeruginosa]; heptanal + oxidized 2,6-dichlorophenolindophenol -> heptanoate + reduced 2,6-dichlorophenolindophenol [Pseudomonas aeruginosa, Pseudomonas putida]; propionaldehyde + oxidized 2,6-dichlorophenolindophenol -> propionate + reduced 2,6-dichlorophenolindophenol [Pseudomonas aeruginosa, Pseudomonas putida]
Cofactors: pyrroloquinoline quinone (each subunit carries one prosthetic group) [Pseudomonas aeruginosa, Pseudomonas putida]
Subunits: dimer (2 * 60000, SDS-PAGE) [Pseudomonas aeruginosa]; dimer (2 * 62000, SDS-PAGE) [Pseudomonas putida]
Molecular weight: 60000 Da (2 * 60000, SDS-PAGE) [Pseudomonas aeruginosa]; 62000 Da (2 * 62000, SDS-PAGE) [Pseudomonas putida]
Crystal structure: hanging drop method [Pseudomonas aeruginosa, Pseudomonas putida]

Groen, B.; Frank, J.; Duine, J.A. Quinoprotein alcohol dehydrogenase from ethanol-grown Pseudomonas aeruginosa (1984), Biochem. J., 223, 921-924.
Organisms: Pseudomonas aeruginosa
Substrates and products: acetaldehyde + oxidized tetramethylphenylenediamine -> acetate + reduced tetramethylphenylenediamine; formaldehyde + oxidized tetramethylphenylenediamine -> formate + reduced tetramethylphenylenediamine; octanal + oxidized tetramethylphenylenediamine -> octanoate + reduced tetramethylphenylenediamine
Cofactors: pyrroloquinoline quinone (two molecules of pyrroloquinoline quinone per enzyme molecule)
KM: 0.038 mM for octanal; 0.12 mM for acetaldehyde; 4 mM for formaldehyde
Molecular weight: 100000 Da (gel filtration)

Groen, B.W.; van Kleef, M.A.G.; Duine, J.A. Quinohaemoprotein alcohol dehydrogenase apoenzyme from Pseudomonas testosteroni (1986), Biochem. J., 234, 611-615.
Organisms: Comamonas testosteroni
Substrates and products: acetaldehyde + oxidized tetramethylphenylenediamine -> acetate + reduced tetramethylphenylenediamine; butyraldehyde + oxidized tetramethylphenylenediamine -> butanoate + reduced tetramethylphenylenediamine; formaldehyde + oxidized tetramethylphenylenediamine -> formate + reduced tetramethylphenylenediamine; primary alcohols (except methanol), secondary alcohols and aldehydes are substrates, and a broad range of dyes functions as artificial electron acceptor; octanal + oxidized tetramethylphenylenediamine -> octanoate + reduced tetramethylphenylenediamine
Cofactors: heme (the enzyme contains one heme c group, and full reconstitution is achieved with 1 mol of pyrroloquinoline quinone/mol); pyrroloquinoline quinone (after reconstitution to the holoenzyme by the addition of pyrroloquinoline quinone, addition of substrate changes the absorption spectrum to that of reduced cytochrome c, indicating that the heme c group participates in the enzymic mechanism, one molecule of pyrroloquinoline quinone is bound per enzyme molecule)
Molecular weight: 70000 Da (gel filtration)
Storage: -70°C, stable for prolonged periods
Purification: apoenzyme

Zarnt, G.; Schräder, T.; Andreesen, J.R. Catalytic and molecular properties of the quinohemoprotein tetrahydrofurfuryl alcohol dehydrogenase from Ralstonia eutropha strain Bo (2001), J. Bacteriol., 183, 1954-1960.
Organisms: Cupriavidus necator, Cupriavidus necator Bo
Protein: Q9KH03 [Cupriavidus necator, Cupriavidus necator Bo]
Substrates and products: acetaldehyde + 2 ferricyanide + H2O -> acetate + 2 ferrocyanide + 2 H+ [Cupriavidus necator, Cupriavidus necator Bo]; butanal + 2 ferricyanide + H2O -> butanoate + 2 ferrocyanide + 2 H+ [Cupriavidus necator, Cupriavidus necator Bo]; formaldehyde + 2 ferricyanide + H2O -> formate + 2 ferrocyanide + 2 H+ [Cupriavidus necator, Cupriavidus necator Bo]; pentanal + 2 ferricyanide + H2O -> pentanoate + 2 ferrocyanide + 2 H+ [Cupriavidus necator, Cupriavidus necator Bo]; propanal + 2 ferricyanide + H2O -> propanoate + 2 ferrocyanide + 2 H+ [Cupriavidus necator, Cupriavidus necator Bo]
Cofactors: pyrroloquinoline quinone [Cupriavidus necator]
Inhibitors (-): Butyraldehyde (substrate inhibition) [Cupriavidus necator]; pentanal (substrate inhibition) [Cupriavidus necator]; propionaldehyde (substrate inhibition) [Cupriavidus necator]
Ki: 0.33 mM for pentanal (pH 8.2) [Cupriavidus necator]; 0.95 mM for Butyraldehyde (pH 8.2) [Cupriavidus necator]; 8.2 mM for propionaldehyde (pH 8.2) [Cupriavidus necator]
KM: 0.033 mM for Butyraldehyde (pH 8.2) [Cupriavidus necator]; 0.057 mM for propionaldehyde (pH 8.2) [Cupriavidus necator]; 0.061 mM for pentanal (pH 8.2) [Cupriavidus necator]; 0.075 mM for acetaldehyde (pH 8.2) [Cupriavidus necator]; 1.93 mM for formaldehyde (pH 8.2) [Cupriavidus necator]
Subunits: x * 72689, calculated from sequence [Cupriavidus necator]
Molecular weight: 72689 Da (x * 72689, calculated from sequence) [Cupriavidus necator]
Names used: tetrahydrofurfuryl alcohol dehydrogenase [Cupriavidus necator]

Rupp, M.; Gorisch, H. Purification, crystallisation and characterization of quinoprotein ethanol dehydrogenase from Pseudomonas aeruginosa (1988), Biol. Chem. Hoppe-Seyler, 369, 431-439.
Organisms: Pseudomonas aeruginosa
Protein: ATCC 17933
Substrates and products: acetaldehyde + oxidized tetramethylphenylenediamine -> acetate + reduced tetramethylphenylenediamine; formaldehyde + oxidized tetramethylphenylenediamine -> formate + reduced tetramethylphenylenediamine; heptanal + oxidized tetramethylphenylenediamine -> heptanoate + reduced tetramethylphenylenediamine; propanal + oxidized tetramethylphenylenediamine -> propionate + reduced tetramethylphenylenediamine
KM: 4.5 mM for acetaldehyde (pH 9.0)
Subunits: dimer (2 * 61000, SDS-PAGE)
Molecular weight: 61000 Da (2 * 61000, SDS-PAGE); 105500 Da (analytical ultracentrifugation); 120000 Da (gel filtration)
pI: 8.2 (isoelectric focusing, pH-range 3.5-9.5)

Zarnt, G.; Schraeder, T.; Andreesen, J.R. Degradation of tetrahydrofurfuryl alcohol by Ralstonia eutropha is initiated by an inducible pyrroloquinoline quinone-dependent alcohol dehydrogenase (1997), Appl. Environ. Microbiol., 63, 4891-4898.
Organisms: Cupriavidus necator
Substrates and products: acetaldehyde + 2 ferricyanide + H2O -> acetate + 2 ferrocyanide + 2 H+; butanal + 2 ferricyanide + H2O -> butanoate + 2 ferrocyanide + 2 H+; formaldehyde + 2 ferricyanide + H2O -> formate + 2 ferrocyanide + 2 H+; furfural + 2 ferricyanide + H2O -> 2-furoic acid + 2 ferrocyanide + 2 H+; product determination, overview. The enzyme shows broad substrate specificity converting different primary alcohols, starting from C2 compounds, secondary alcohols, diols, polyethylene glycol 6000, and aldehydes, including formaldehyde, detailed overview; pentanal + 2 ferricyanide + H2O -> pentanoate + 2 ferrocyanide + 2 H+
Cofactors: heme c (the quinohemoprotein contains one covalently bound heme c per monomer); pyrroloquinoline quinone (the quinohemoprotein contains one pyrroloquinoline quinone per monomer)
Metals and ions: Ca2+ (required for activity, activates)
Activators (+): tetrahydrofurfuryl alcohol induces the enzyme, while the ferricyanide-dependent ADH activity is induced during growth on different alcohols except ethanol
Inhibitors (-): EDTA
Specific activity: 39.7 µmol/min/mg (purified enzyme)
Source tissue: culture condition:tetrahydrofurfuryl alcohol-grown cell
Subunits: monomer (1 * 73600, SDS-PAGE)
Molecular weight: 73600 Da (1 * 73600, SDS-PAGE); 79500 Da (gel filtration)
pI: 9.1 (isoelectric focusing)
Storage: -80°C, stable for prolonged periods in 20 mM Tris-HCl, pH 8.0, containing 5 mM CaCl2
Purification: native enzyme 211fold to homogeneity

Shinagawa, E.; Toyama, H.; Matsushita, K.; Tuitemwong, P.; Theeragool, G.; Adachi, O. A novel type of formaldehyde-oxidizing enzyme from the membrane of Acetobacter sp. SKU 14 (2006), Biosci. Biotechnol. Biochem., 70, 850-857.
Organisms: Acetobacter sp., Acetobacter sp. SKU 14
Protein: SKU 14; isolated in Thailand [Acetobacter sp., Acetobacter sp. SKU 14]
Substrates and products: acetaldehyde + 2 ferricyanide + H2O -> acetate + 2 ferrocyanide + 2 H+ [Acetobacter sp., Acetobacter sp. SKU 14]; acetaldehyde + 2 ferricyanide + H2O -> acetate + 2 ferrocyanide + 2 H+ (about 30% of the activity with formaldehyde) [Acetobacter sp., Acetobacter sp. SKU 14]; butanal + 2 ferricyanide + H2O -> butanoate + 2 ferrocyanide + 2 H+ [Acetobacter sp., Acetobacter sp. SKU 14]; butanal + 2 ferricyanide + H2O -> butanoate + 2 ferrocyanide + 2 H+ (about 30% of the activity with formaldehyde) [Acetobacter sp., Acetobacter sp. SKU 14]; formaldehyde + 2 ferricyanide + H2O -> formate + 2 ferrocyanide + 2 H+ [Acetobacter sp.]; glutaraldehyde + 4 ferricyanide + 2 H2O -> glutarate + 4 ferrocyanide + 4 H+ [Acetobacter sp.]; glutaraldehyde + 4 ferricyanide + 2 H2O -> glutarate + 4 ferrocyanide + 4 H+ (about 40% of the activity with formaldehyde) [Acetobacter sp.]; the substrate specificity of the enzyme is broad toward aldehydes and alcohols [Acetobacter sp., Acetobacter sp. SKU 14]; propanal + 2 ferricyanide + H2O -> propanoate + 2 ferrocyanide + 2 H+ [Acetobacter sp.]; propanal + 2 ferricyanide + H2O -> propanoate + 2 ferrocyanide + 2 H+ (about 40% of the activity with formaldehyde) [Acetobacter sp.]
Cofactors: heme (the two subunits of 78000 Da and 55000 Da contain cytochrome c) [Acetobacter sp.]; pyrroloquinoline quinone [Acetobacter sp.]
KM: the Km value for formaldehyde is measured to be 1013 mM using the formaldehyde solution containing methanol. 2325 mM is obtained with freshly prepared formaldehyde solution only with distilled water. A Km value over 50 mM is observed when using the substrate solution stored in a refrigerator over one month [Acetobacter sp.]
Specific activity: 293 µmol/min/mg (purified native enzyme) [Acetobacter sp.]
Localisation: membrane [Acetobacter sp.]
Source tissue: culture condition:glycerol-grown cell [Acetobacter sp.]
Subunits: x * 78000 + x * 55000 + x * 18000, SDS-PAGE [Acetobacter sp.]; trimer (1 * 18000 + 1 * 55000 + 1 * 78000, SDS-PAGE) [Acetobacter sp.]
Molecular weight: 18000 Da (1 * 18000 + 1 * 55000 + 1 * 78000, SDS-PAGE) [Acetobacter sp.]; 18000 Da (x * 78000 + x * 55000 + x * 18000, SDS-PAGE) [Acetobacter sp.]; 55000 Da (1 * 18000 + 1 * 55000 + 1 * 78000, SDS-PAGE) [Acetobacter sp.]; 55000 Da (x * 78000 + x * 55000 + x * 18000, SDS-PAGE) [Acetobacter sp.]; 78000 Da (1 * 18000 + 1 * 55000 + 1 * 78000, SDS-PAGE) [Acetobacter sp.]; 78000 Da (x * 78000 + x * 55000 + x * 18000, SDS-PAGE) [Acetobacter sp.]
pH optimum: 5-6 [Acetobacter sp.]; 5-6 (substrate: formaldehyde) [Acetobacter sp.]
pH range: 5-9 (pH 5-6: optimum, pH 9: about 60% of maximal activity) [Acetobacter sp.]
Temperature optimum: 40 °C [Acetobacter sp.]; 40 °C (substrate: formaldehyde) [Acetobacter sp.]
Temperature range: 25-50 °C (25°C: about 75% of maximal activity, 50°C: about 60% of maximal activity) [Acetobacter sp.]
pH stability: 3 (overnight, at 6°C, about 20% loss of activity) [Acetobacter sp.]; 3-9 (stable at 6°C, overnight) [Acetobacter sp.]; 5-7 (overnight, at 6°C, stable) [Acetobacter sp.]; 9 (overnight, at 6°C, about 20% loss of activity) [Acetobacter sp.]; 10 (at 6°C, overnight, about 75% inactivation) [Acetobacter sp.]; 10 (overnight, at 6°C, about 60% loss of activity) [Acetobacter sp.]; 11 (at 6°C, overnight, complete inactivation) [Acetobacter sp.]; 11 (overnight, at 6°C, complete loss of activity) [Acetobacter sp.]
Thermal stability: 40 °C (10 min, stable) [Acetobacter sp.]; 45 °C (10 min, about 50% loss of activity) [Acetobacter sp.]; 50 °C (10 min, 95% loss of activity) [Acetobacter sp.]
Purification: native enzyme 130fold from membranes of glycerol-grown cells by two different steps of anion exchange chromatography, solubilization with 0.1% Triton X-100 or Tween 20, copurification with a cytochrome c [Acetobacter sp.]
Names used: FOE [Acetobacter sp.]; formaldehyde-oxidizing enzyme [Acetobacter sp.]

Gomez-Manzo, S.; Contreras-Zentella, M.; Gonzalez-Valdez, A.; Sosa-Torres, M.; Arreguin-Espinoza, R.; Escamilla-Marvan, E. The PQQ-alcohol dehydrogenase of Gluconacetobacter diazotrophicus (2008), Int. J. Food Microbiol., 125, 71-78.
Organisms: Gluconacetobacter diazotrophicus
Natural substrates and products: acetaldehyde + ubiquinone -> acetate + ubiquinol (electrons removed from substrate by alcohol dehydrogenase complex are initially transferred to the pyrroloquinoline quinone centre and further tunnelled across four cytochromes c to the membrane ubiquinone)
Substrates and products: acetaldehyde + 2 ferricyanide + H2O -> acetate + 2 ferrocyanide + 2 H+ (87% of the activity with allyl alcohol); glutaraldehyde + 4 ferricyanide + 2 H2O -> glutarate + 4 ferrocyanide + 4 H+ (25% of the activity with allyl alcohol); no activity with glucose, benzaldehyde, formaldehyde, acetone, sorbitol or glycerol; propanal + 2 ferricyanide + H2O -> propanoate + 2 ferrocyanide + 2 H+ (42% of the activity with allyl alcohol)
Cofactors: cytochrome c (presence of cytochrome c in both subunits); pyrroloquinoline quinone (electrons removed from substrate by alcohol dehydrogenase complex are initially transferred to the pyrroloquinoline quinone centre and further tunnelled across four cytochromes c to the membrane ubiquinone)
Specific activity: 258 µmol/min/mg
Localisation: membrane (bound)
Subunits: dimer (1 * 71400 + 1 * 43500, SDS-PAGE)
Molecular weight: 43500 Da (1 * 71400 + 1 * 43500, SDS-PAGE); 71400 Da (1 * 71400 + 1 * 43500, SDS-PAGE); 115000 Da (non-denaturing PAGE)
pH optimum: 6 (substrate: acetaldehyde)
pH range: 5-7.5 (pH 5.0: about 50% of maximal activity, pH 7.5: about 55% of maximal activity, substrate: acetaldehyde)
pI: 6.1 (gradient electrophoresis, determined in pH range 3.4-9.0)
Thermal stability: 40 °C (15 min, 80% loss of activity)

Toyama, H.; Fujii, A.; Matsushita, K.; Shinagawa, E.; Ameyama, M.; Adachi, O. Three distinct quinoprotein alcohol dehydrogenases are expressed when Pseudomonas putida is grown on different alcohols (1995), J. Bacteriol., 177, 2442-2450.
Organisms: Pseudomonas putida, Pseudomonas putida HK5
Protein: qgdA (Q4W6G0), qbdA (Q8GR64) (isozyme ADH I; qgdA (Q4W6G0): ADH IIG; isozyme ADH IIG; qbdA (Q8GR64): isozyme ADH IIB) [Pseudomonas putida, Pseudomonas putida HK5]
Natural substrates and products: three distinct quinoprotein ADHs (ADHs, ADH IIB and ADH IIG) are synthesized by the bacterium under different growth conditions. ADH I is formed most abundantly in the cells grown on ethanol [Pseudomonas putida, Pseudomonas putida HK5]; three distinct quinoprotein ADHs (ADHs, ADH IIB and ADH IIG) are synthesized by the bacterium under different growth conditions. ADH IIB is induced by n-butanol, 1,3-butandiol, and alcohols of medium chain length [Pseudomonas putida, Pseudomonas putida HK5]; three distinct quinoprotein ADHs (ADHs, ADH IIB and ADH IIG) are synthesized by the bacterium under different growth conditions. Induction of ADH IIG is restricted to 1,2-propanediol or glycerol [Pseudomonas putida, Pseudomonas putida HK5]
Substrates and products: acetaldehyde + 2 ferricyanide + H2O -> acetate + 2 ferrocyanide + 2 H+ [Pseudomonas putida, Pseudomonas putida HK5]; acetaldehyde + 2,6-dichlorophenol indophenol -> acetate + reduced 2,6-dichlorophenol indophenol (in presence of phenazine methosulfate) [Pseudomonas putida, Pseudomonas putida HK5]; acetaldehyde + 2,6-dichlorophenol indophenol -> acetate + reduced 2,6-dichlorophenol indophenol (with phenazine methosulfonate) [Pseudomonas putida, Pseudomonas putida HK5]; butanal + 2 ferricyanide + H2O -> butanoate + 2 ferrocyanide + 2 H+ [Pseudomonas putida, Pseudomonas putida HK5]; butyraldehyde + 2,6-dichlorophenol indophenol -> butanoate + reduced 2,6-dichlorophenol indophenol (in presence of phenazine methosulfate) [Pseudomonas putida, Pseudomonas putida HK5]; butyraldehyde + 2,6-dichlorophenol indophenol -> butanoate + reduced 2,6-dichlorophenol indophenol (with phenazine methosulfonate) [Pseudomonas putida, Pseudomonas putida HK5]; ADH I shows no activity with NAD(P), potassium ferricyanide, or molecular oxygen as electron acceptors [Pseudomonas putida, Pseudomonas putida HK5]; isozyme ADH IIG shows no activity with O2 [Pseudomonas putida, Pseudomonas putida HK5]; propanal + 2 ferricyanide + H2O -> propanoate + 2 ferrocyanide + 2 H+ [Pseudomonas putida, Pseudomonas putida HK5]; propionaldehyde + 2,6-dichlorophenol indophenol -> propanoate + reduced 2,6-dichlorophenol indophenol (in presence of phenazine methosulfate) [Pseudomonas putida, Pseudomonas putida HK5]; propionaldehyde + 2,6-dichlorophenol indophenol -> propanoate + reduced 2,6-dichlorophenol indophenol (with phenazine methosulfonate) [Pseudomonas putida, Pseudomonas putida HK5]
Cofactors: heme c (isozyme ADH IIB is a quinohemoprotein dehydrogenase, determination of heme content, overview) [Pseudomonas putida]; heme c (isozymes ADH IIB and ADH IIG are quinohemoprotein dehydrogenases, while ADH I is a non-heme quinoprotein, determination of heme contents, overview) [Pseudomonas putida]; ADH I shows no activity with NAD(P), potassium ferricyanide, or molecular oxygen as electron acceptors [Pseudomonas putida]; pyrroloquinoline quinone (PQQ, a prosthetic group, ADH I is a non-heme quinoprotein containing 2.2 mol of PQQ per mol of enzyme) [Pseudomonas putida]; pyrroloquinoline quinone (PQQ, a prosthetic group, isozyme ADH IIB is a quinohemoprotein dehydrogenase. ADH IIB contains 1.4 mol of PQQ per mol of enzyme on the basis of a molecular weight of 70000 Da) [Pseudomonas putida]; pyrroloquinoline quinone (PQQ, a prosthetic group, isozyme ADH IIG is a quinohemoprotein dehydrogenase. ADH IIG contains 1.2 mol of PQQ per mol of enzyme on the basis of a molecular weight of 70000 Da) [Pseudomonas putida]
Activators (+): ethylamine (little ADH I activity is detected in the absence of ethylamine or ammonium ions) [Pseudomonas putida]; ADH I is induced by ethanol [Pseudomonas putida]; NH4+ (little ADH I activity is detected in the absence of ethylamine or ammonium ions) [Pseudomonas putida]
Inhibitors (-): EDTA (allows dissociation of ADH I into two identical monomer subunits, releasing PQQ) [Pseudomonas putida]
Specific activity: substrate specificities of ADH isozymes, detailed overview [Pseudomonas putida]; 14 µmol/min/mg (purified ADH IIG, substrate glycerol with cofactor ferricyanide) [Pseudomonas putida]; 26.8 µmol/min/mg (purified ADH I, substrate ethanol with cofactors) [Pseudomonas putida]
Localisation: periplasm [Pseudomonas putida]
Source tissue: culture condition:1,2-propanediol-grown cell (isozyme ADH IIG) [Pseudomonas putida]; culture condition:ethanol-grown cell (isozyme ADH I) [Pseudomonas putida]; culture condition:n-butanol-grown cell (isozyme ADH IIB) [Pseudomonas putida]
Subunits: dimer (2 * 64000, ADH I, SDS-PAGE) [Pseudomonas putida]; monomer (1 * 69000, ADH IIB) [Pseudomonas putida]; monomer (1 * 72000, ADH IIG) [Pseudomonas putida]
Molecular weight: 63000 Da (ADH IIB, gel filtration) [Pseudomonas putida]; 64000 Da (2 * 64000, ADH I, SDS-PAGE) [Pseudomonas putida]; 68000 Da (ADH IIG, gel filtration) [Pseudomonas putida]; 69000 Da (1 * 69000, ADH IIB) [Pseudomonas putida]; 72000 Da (1 * 72000, ADH IIG) [Pseudomonas putida]; 130000 Da (ADH I, gel filtration) [Pseudomonas putida]
pH optimum: 8 (about, ADH IIB) [Pseudomonas putida]; 8 (about, ADH IIG) [Pseudomonas putida]; 9 (about, ADH I) [Pseudomonas putida]
pI: 5 (ADH IIG, isoelectric focusing) [Pseudomonas putida]; 6.5 (ADH IIB, isoelectric focusing) [Pseudomonas putida]; 7.6 (ADH I, isoelectric focusing) [Pseudomonas putida]
Purification: native isozyme ADH I, a procedure using anion exchange and hydrophobic interaction chromatographies with elution buffers containing 50% glycerol or PEG 600, ultrafiltration, and gel filtration, overview [Pseudomonas putida]; native isozyme ADH IIB, a procedure using anion exchange and hydrophobic interaction chromatographies with elution buffers containing 50% glycerol or PEG 600, ultrafiltration, and gel filtration, overview [Pseudomonas putida]; native isozyme ADH IIG, a procedure using anion exchange and hydrophobic interaction chromatographies with elution buffers containing 50% glycerol or PEG 600, ultrafiltration, and gel filtration, overview [Pseudomonas putida]
Names used: ADH I [Pseudomonas putida]; ADH IIB [Pseudomonas putida]; ADH IIG [Pseudomonas putida]; quinohemoprotein dehydrogenase [Pseudomonas putida]

Vangnai, A.S.; Arp, D.J.; Sayavedra-Soto, L.A. Two distinct alcohol dehydrogenases participate in butane metabolism by Pseudomonas butanovora (2002), J. Bacteriol., 184, 1916-1924.
Organisms: Thauera butanivorans
Protein: boh (Q9AGW3) (1-butanol dehydrogenase, BOH; strain ATCC 43655, gene boh)
Natural substrates and products: the NAD+-independent PQQ alcohol dehydrogenase BOH (a quinoprotein) is linked to butane metabolism in conjunction with BDH (a quinohemoprotein)
Substrates and products: butyraldehyde + 2,6-dichlorophenolindophenol -> butanoate + reduced 2,6-dichlorophenolindophenol; propionaldehyde + 2,6-dichlorophenolindophenol -> propanoate + reduced 2,6-dichlorophenolindophenol (30% of the activity with 2-butanol)
Cofactors: BOH contains no heme c; pyrroloquinoline quinone (BOH is a quinoprotein)
Activators (+): induction by alcohols, overview, BOH is induced by butanol and butane. When induced with butane, the gene for BOH is expressed early
Localisation: periplasm (BOH contains the periplasm 29-residue leader sequence)
Variants: insertional disruption of boh affects, but not fully eliminates butane utilization in the mutant organism, the double boh/bdh mutant with both genes boh and bdh inactivated is unable to grow on butane or 1-butanol, but does, when grown in citrate and incubated in butane, develop butane oxidation capability and accumulates 1-butanol, overview
Subunits: x * 67553, BOH, calculated from sequence
Molecular weight: 67553 Da (x * 67553, BOH, calculated from sequence)
Cloning: gene boh, DNA and amino acid sequence determination and analysis
Names used: BOH; NAD+-independent, PQQ-containing alcohol dehydrogenase

Vangnai, A.S.; Arp, D.J. An inducible 1-butanol dehydrogenase, a quinohaemoprotein, is involved in the oxidation of butane by Pseudomonas butanovora (2001), Microbiology, 147, 745-756.
Organisms: Thauera butanivorans, Thauera butanivorans ATCC 43655
Protein: strain ATCC 43655 [Thauera butanivorans]
Natural substrates and products: 1-butanol + acceptor -> butanal + reduced acceptor (the NAD+-independent inducible 1-butanol dehydrogenase, a quinohemoprotein, is responsible for 1-butanol oxidation in the butane metabolism pathway) [Thauera butanivorans, Thauera butanivorans ATCC 43655]
Substrates and products: acetaldehyde + 2,6-dichlorophenolindophenol -> acetate + reduced 2,6-dichlorophenolindophenol [Thauera butanivorans, Thauera butanivorans ATCC 43655]; butyraldehyde + 2,6-dichlorophenolindophenol -> butanoate + reduced 2,6-dichlorophenolindophenol [Thauera butanivorans, Thauera butanivorans ATCC 43655]; the enzyme has a broad substrate range, including primary alcohols, secondary alcohols, aldehydes, C4 diols and aromatic alcohols, BDH exhibits a marked preference towards 2-pentanol and the activity gradually decreases with longer-chain secondary alcohols, BDH exhibits ferricyanide-dependent ADH activity [Thauera butanivorans, Thauera butanivorans ATCC 43655]; propionaldehyde + 2,6-dichlorophenolindophenol -> propanoate + reduced 2,6-dichlorophenolindophenol [Thauera butanivorans, Thauera butanivorans ATCC 43655]
Cofactors: heme c (0.25 mol of heme per mol of enzyme) [Thauera butanivorans]; pyrroloquinoline quinone (PQQ, 1.0 mol of PQQ per mol of enzyme) [Thauera butanivorans]
Metals and ions: Ca2+ (highly activating) [Thauera butanivorans]
Activators (+): the enzyme is induced by growth on 1-butanol and 2-butanol [Thauera butanivorans]; NH4+ (3fold activation at 4 mM) [Thauera butanivorans]
KM: 0.007 mM for 1-butanol [Thauera butanivorans]
Specific activity: 0.0019 µmol/min/mg (lactate-grown cell extract) [Thauera butanivorans]; 0.0044 µmol/min/mg (2-butanol-grown cell extract) [Thauera butanivorans]; 0.0106 µmol/min/mg (1-butanol-grown cell extract) [Thauera butanivorans]; 4.8 µmol/min/mg (purified enzyme) [Thauera butanivorans]
Localisation: soluble [Thauera butanivorans]
Source tissue: culture condition:1-butanol-grown cell [Thauera butanivorans]; culture condition:2-butanol-grown cell [Thauera butanivorans]; culture condition:butane-grown cell [Thauera butanivorans]; culture condition:D-lactate-grown cell [Thauera butanivorans]
Subunits: monomer (1 * 66000, SDS-PAGE) [Thauera butanivorans]
Molecular weight: 66000 Da (1 * 66000, SDS-PAGE) [Thauera butanivorans]; 69000 Da (gel filtration) [Thauera butanivorans]
pH optimum: 8 (phenazine methosulfate/2,6-dichlorophenolindophenol-dependent activity) [Thauera butanivorans]
Temperature optimum: 60 °C (phenazine methosulfate/2,6-dichlorophenolindophenol-dependent activity) [Thauera butanivorans]
Thermal stability: 25-32 °C (purified enzyme, maximally stable within this range) [Thauera butanivorans]; 60 °C (30 min, purified enzyme, loss of 77% activity) [Thauera butanivorans]
Storage: -80°C, purified enzyme, 25 mM Tris-HCl, pH 8.0, stable for more than 6 months [Thauera butanivorans]
Purification: native enzyme 37fold to near homogeneity by ammonium sulfate fractionation and anion exchange chromatography [Thauera butanivorans]
Renaturation: Ca2+ ions facilitate the reconstitution of inactive apoenzyme [Thauera butanivorans]